EC 3.1.3.48: protein-tyrosine-phosphatase (BRENDA) (part 18 of 26)
Reaction: [a protein]-tyrosine phosphate + H2O = [a protein]-tyrosine + phosphate

Protein in Mus musculus: GenBank accession numbers are PTP36-A: AF170902, PTP36-B: AF170903, PTP36-C: AF170904 [H๖rlein 1982, Foulkes 1983, Lau 1989, Dosil 1996, Chida 1995]; Ptpn14 (Q62130) (Ptpn14 (Q62130): PTP36-D: Af170905, tissue-dependent expressions of isoforms; Ptpn14 (Q62130): GenBank accession numbers are PTP36-A: AF170902, PTP36-B: AF170903, PTP36-C: AF170904) [Aoyama 1999]; GenBank D64141; GenBank accession numbers are PTP36-A: AF170902, PTP36-B: AF170903, PTP36-C: AF170904 [Ohsugi 1997]; two LMW-PTP isozymes [Chiarugi 2000]; homozygous PTP1B-deficient animal, hyperresponsive to insulin and leptin and resistant to diet-induced obesity [Haj 2005]; isoform protein tyrosine phosphatase alpha, enzyme-deficinet animal [Maksumova 2005]; studied in [Tiganis 2007, Besco 2006, Kraut-Cohen 2008, Noordman 2006, Tiran 2006, Hendriks 2009, Nakamura 2008, Granot-Attas 2008, Samayawardhena 2008, McAlees 2009, Young 2008, Bauler 2008, Patrignani 2010, Xue 2009, Iype 2010, Harris 2013, Song 2013, Xu 2012, Sun 2012]; isozyme TC45 [Mattila 2010]; C57BL/6J mice and male ob/ob mice [Fukuda 2010]; female wild-type C57BL/6 mice [Zhou 2010]; Ptpn1 (P35821) [Hengge 2015]; Pgp (Q8CHP8) [Segerer 2018, Seifried 2016, Segerer 2016]; Ptprj (Q64455) [Schneble 2017]; Ptpn22 (E9QAS3) [Clarke 2017]
Reaction and mechanism in Mus musculus: [a protein]-tyrosine phosphate + H2O = [a protein]-tyrosine + phosphate (for both alkyl and aryl substrates, including the activated substrate 4-nitrophenyl phosphate with its particularly good leaving group, general acid catalysis in PTPs is highly efficient and fully neutralizes the leaving group in the transition state. Mutating the conserved aspartic acid to glutamine causes the expected reductions in rate of several orders of magnitude and loss of the basic limb in pH-rate profiles, kinetic isotope effects, general acid catalysis mechanism, overview) [Hengge 2015]
Natural substrates and products in Mus musculus: the isoforms of PRP36 may function as adapter molecules rather than as a phosphatase [Aoyama 1999]; protein tyrosine phosphatase alpha regulates the activity of raft Fyn [Maksumova 2005]; PTP-PEST most likely also participates in regulating osteoclast differentiation and adhesion to bone matrix [Granot-Attas 2008]; SHP-1 is a negative regulator of osteoclastogenic signalling [Granot-Attas 2008]; PTPalpha is required for stem cell factor-stimulated Src family kinase activation and signaling, and for mast cell migration [Samayawardhena 2008]; phosphorylated AMP-activated protein kinase + H2O -> AMP-activated protein kinase + phosphate (PTPB1 is involved in AMPK regulation through its phosphorylation in a tissue-specific manner, overview) [Xue 2009]; [a protein]-tyrosine phosphate + H2O -> [a protein]-tyrosine + phosphate [Harris 2013, Song 2013, Xu 2012, Sun 2012, Hengge 2015, Schneble 2017, Clarke 2017]; in vivo phagocytosis assay and in vivo microglial migration assay, overview [Schneble 2017]
Substrates and products in Mus musculus: human A431 membrane protein + H2O -> ? + phosphate [H๖rlein 1982]; phosphotyrosyl-casein + H2O -> ? + phosphate [H๖rlein 1982]; 4-nitrophenyl phosphate + H2O -> 4-nitrophenol + phosphate [Ohsugi 1997, Hendriks 2009, Fukuda 2010]; phosphorylated insulin receptor + H2O -> insulin receptor + phosphate (product: preferential dephosphorylation of Y1162/1163 of insulin receptor) [Haj 2005]; phosphorylated colony-stimulating factor 1 receptor + H2O -> colony-stimulating factor 1 + phosphate [Tiganis 2007]; phosphorylated epidermal growth factor receptor + H2O -> epidermal growth factor receptor + phosphate [Tiganis 2007]; phosphorylated insulin receptor substrate-1 + H2O -> insulin receptor substrate-1 + phosphate [Tiganis 2007]; phosphorylated insulin receptor substrate-2 + H2O -> insulin receptor substrate-2 + phosphate [Tiganis 2007]; phosphorylated Janus kinase 2 + H2O -> Janus kinase 2 + phosphate [Tiganis 2007]; phosphorylated p190B Rho-GTPase-activating protein + H2O -> p190B Rho-GTPase-activating protein + phosphate [Tiganis 2007]; N-cadherin, VE-cadherin, desmoglein, alpha-catenin, beta-catenin, gamma-catenin, and alpha-actinin are not dephosphorylated by RPTPrho [Besco 2006]; p120ctn + H2O -> 120ctn + phosphate [Besco 2006]; phosphorylated E-cadherin + H2O -> E-cadherin + phosphate [Besco 2006]; phosphotyrosine + H2O -> tyrosine + phosphate [Besco 2006]; phosphorylated Shc protein + H2O -> Shc protein + phosphate [Kraut-Cohen 2008]; phosphorylated extracellular signal-regulated kinase 1 + H2O -> extracellular signal-regulated kinase 1 + phosphate [Noordman 2006]; phosphorylated extracellular signal-regulated kinase 2 + H2O -> extracellular signal-regulated kinase 2 + phosphate [Noordman 2006]; phosphorylated voltage-gated potassium channel subunit Kv2.1 + H2O -> voltage-gated potassium channel subunit Kv2.1 + phosphate [Tiran 2006]; phosphorylated mitogen-activated protein kinase + H2O -> mitogen-activated protein kinase + phosphate [Hendriks 2009]; phospho-p38 mitogen-activated protein kinase and Akt are not dephosphorylated [Nakamura 2008]; phosphorylated ERK + H2O -> ERK + phosphate (dephosphorylation at Tyr-1175) [Nakamura 2008]; phosphorylated phospholipase Cgamma + H2O -> phospholipase Cgamma + phosphate (dephosphorylation occurs at Tyr-783) [Nakamura 2008]; phosphorylated vascular endothelial growth factor receptor 2 + H2O -> vascular endothelial growth factor receptor 2 + phosphate (dephosphorylation occurs at Tyr-1175, PTP1B binds to vascular endothelial growth factor receptor 2 cytoplasmic domain and directly dephosphorylates activated vascular endothelial growth factor receptor 2 immunoprecipitates) [Nakamura 2008]
Substrates and products in Mus musculus: phosphorylated c-Src + H2O -> c-Src + phosphate (dephosphorylation activates c-Src) [Granot-Attas 2008]; phosphorylated proline serine threonine-rich phosphatase interacting protein + H2O -> proline serine threonine-rich phosphatase interacting protein + phosphate [Granot-Attas 2008]; phosphorylated c-Kit + H2O -> c-Kit + phosphate (dephosphorylation occurs at tyrosines 567/569 and 719) [Samayawardhena 2008]; HePTP plays a role in regulating the level of p38 MAPK phosphorylation in B-lymphocytes, HePTP can be phosphorylated by PKA, which inactivates the phosphatase and causes it to release p38 MAPK into the cytoplasm [McAlees 2009]; PTPN4 does not dephosphorylate Lck at tyrosine residue 394 [Young 2008]; phosphorylated T-cell receptor-zeta subunit + H2O -> T-cell receptor-zeta subunit + phosphate (dephosphorylates ITAMs of the T-cell receptor-zeta subunit) [Young 2008]; phosphorylated T cell antigen receptor chain zeta + H2O -> T cell antigen receptor chain zeta + phosphate [Bauler 2008]; 6,8-difluoro-4-methylumbelliferyl phosphate + H2O -> 6,8-difluoro-4-methylumbelliferol + phosphate [Mattila 2010]; phosphorylated TCRzeta + H2O -> TCRzeta + phosphate (PTPH1 dephosphorylates TCRzeta in vitro, inhibiting the downstream inflammatory signaling pathway) [Patrignani 2010]; phosphorylated AMP-activated protein kinase + H2O -> AMP-activated protein kinase + phosphate (phosphorylation of the AMPK alpha subunit at Thr172) [Xue 2009]; phosphorylated proline-rich tyrosine kinase 2 + H2O -> proline-rich tyrosine kinase 2 + phosphate (the enzyme directly binds to and dephosphorylates proline-rich tyrosine kinase 2 at Tyr402) [Xu 2012]; phosphorylated BCAR3 + H2O -> BCAR3 + phosphate [Sun 2012]; PTP1 is a classical PTP with a deep active site pocket suited for phosphotyrosine, that also efficiently hydrolyzes other phosphorylated phenols [Hengge 2015]; enzyme additionally catalyzes the hydrolysis of 2-phosphoglycolate, reaction of EC 3.1.3.18 [Seifried 2016]
Metals and ions in Mus musculus: Mn2+ (required) [Schneble 2017]
Activators (+) in Mus musculus: Mitoxantrone (activates isozyme TC45 via a mechanism similar to alpha1-cyt, i.e. integrin alpha1 cytoplasmic tail residues 1164-1179, molecular mechanism, overview) [Mattila 2010]; interaction between the alpha-cytoplasmic tail of a1beta1 integrin and TCPTP activates TCPTP by disrupting an inhibitory intramolecular bond in TCPTP [Mattila 2010]; spermidine (activates isozyme TC45 via a mechanism similar to alpha1-cyt, i.e. integrin alpha1 cytoplasmic tail residues 1164-1179, molecular mechanism, overview. Spermidine inhibits serum-induced cell proliferation in a TC45-dependent manner, and regulates EGFR and PDGFRb signalling via TC45) [Mattila 2010]; dithiothreitol [Seifried 2016]; tris(2-carboxyethyl)phosphine [Seifried 2016]
Inhibitors (-) in Mus musculus: diphosphate [H๖rlein 1982]; phosphotyrosine [H๖rlein 1982]; PO43- [H๖rlein 1982]; Zn2+ [H๖rlein 1982, Foulkes 1983, Lau 1989]; H3VO4 [Aoyama 1999, Foulkes 1983, Lau 1989, Ohsugi 1997]; inhibition of PTP-PEST by RNAi reduces formation of podosomal structures at the cell periphery and reduces bone resorption indicating a positive functional role for this PTP in promoting osteoclast activity [Granot-Attas 2008]; beta2AR stimulation on a B cell phosphorylates and inactivates HePTP in a Gs/cAMP/PKA-dependent manner [McAlees 2009]; interaction between the alpha-cytoplasmic tail of a1beta1 integrin and TCPTP activates TCPTP by disrupting an inhibitory intramolecular bond in TCPTP, screening of screened 64280 small molecules for TCPTP inhibition, overview [Mattila 2010]; JTT-551 (i.e. monosodium (([5-(1,1-dimethylethyl)thiazol-2-yl]methyl)([(4-(4-[4-(1-propylbutyl)phenoxy]methyl)phenyl)thiazol-2-yl]methyl)amino)acetate, a specific protein tyrosine phosphatase 1B inhibitor in vitro and in vivo, mixed-type inhibition mode versus PTPB1, overview. The inhibitor shows a hypoglycaemic effect in ob/ob mice, overview) [Fukuda 2010]; H2O2 (reversible) [Seifried 2016]
IC50 in Mus musculus: 0.034 mM for H2O2 (pH not specified in the publication, temperature not specified in the publication) [Seifried 2016]
KM in Mus musculus: kinetic isotope effects. The active form of the substrate is the dianion [Hengge 2015]
Function in Mus musculus: malfunction (the enzyme is involved in the negative regulation of several cancer relevant cellular signalling pathways) [Mattila 2010]; physiological function (PTPH1 might play a role in the positive regulation of the LPS-induced cytokines release in vivo, in contrast to previous reports indicating PTPH1 as potential negative regulator of immune response) [Patrignani 2010]; malfunction (bone marrow-derived macrophages lacking significant SHP-1 activity display a profound defect in interleukin-12p40 synthesis in response to lipopolysaccharide, peptidoglycan, and synthetic Toll-like receptor ligands, while producing normal amounts of other proinflammatory cytokines, such as TNFalpha and interleukin-6) [Zhou 2010]; physiological function (SHP-1 plays critical roles in regulation of many receptor-mediated signaling cascades in the immune system, and it represents a mechanism for host regulation of a specific proinflammatory cytokine important in both innate and adaptive immunity. It is required for SHP-1 in interleukin-12/23 p40 production in response to Toll-like receptor stimulation in macrophages. SHP-1 regulation of interleukin-12p40 transcription requires both its catalytic activity and phosphotyrosine binding by its N-terminal SH2 domain and is mediated via repression of, and interaction with, phosphatidylinositol 3-kinase, without affecting c-Rel activation, overview) [Zhou 2010]; malfunction (neuronal protein tyrosine phosphatase 1B deficiency results in inhibition of hypothalamic AMP-activated protein kinase, AMPK, and isoform-specific activation of AMPK in peripheral tissues, overview) [Xue 2009]; malfunction (loss of SHP-1 expression strongly augments the ability of regulatory T cells to suppress inflammation in a mouse model. Specific pharmacological inhibition of SHP-1 enzymatic activity via the cancer drug sodium stibogluconate potently augmented regulatory T cell suppressor activity both in vivo and ex vivo. SHP-1-deficient regulatory T cells are more efficient suppressors T-cell activation than wild-type regulatory T-cells) [Iype 2010]; physiological function (the cytoplasmic tyrosine phosphatase Src homology region 2 domain-containing phosphatase 1, SHP-1, acts as an endogenous brake and modifier of the suppressive ability of regulatory T cells, which are important for immune tolerance. Regulatory T cells prevent the activation of conventional T cells. Regulatory T cell -mediated suppression of Tcon activation occurs by multiple mechanisms and is regulated by SHP-1, overview) [Iype 2010]
Function in Mus musculus: physiological function (the enzyme is capable of rescuing the effects of v-Src toxicity) [Harris 2013]; malfunction (PTP1B knockdown accelerates adipocyte differentiation) [Song 2013]; physiological function (protein tyrosine phosphatase 1B is a negative regulator of systemic glucose and insulin homeostasis and inhibits adipocyte differentiation and mediates TNFalpha action in obesity) [Song 2013]; metabolism (striatal-enriched protein-tyrosine phosphatase regulates proline-rich tyrosine kinase 2 activity) [Xu 2012]; physiological function (protein tyrosine phosphatase (PTP) alpha regulates integrin signaling, focal adhesion formation, and migration. PTPalpha-Tyr789 is necessary for efficient integrin-induced Cas tyrosine phosphorylation and Cas-Crk association, and regulates Cas downstream signaling events and Cas localization to focal adhesions) [Sun 2012]; evolution (the enzyme is a member of the PTP superfamily. The Trp residue is highly conserved in the PTP family and is one of the residues in the flexible loop that bears the general acid) [Hengge 2015]; phosphatases do not alter the transition state for phosphoryl transfer [Hengge 2015]; physiological function (PGP depletion facilitates fatty acid flux through the intracellular triacylglycerol/fatty acid cycle, and phosphatidylinositol-4,5-bisphosphate is critical for the impact of PGP activity on EGF-induced signaling. Loss of endogenous PGP expression amplifies both EGF-induced EGF receptor autophosphorylation and Src-dependent tyrosine phosphorylation of phospholipase C-gamma1. EGF enhances the formation of circular dorsal ruffles in PGP-depleted cells via Src/PLCgamma1/protein kinase C (PKC)-dependent signaling to the cytoskeleton) [Segerer 2018]; metabolism (cysteine residues Cys35, Cys104 and Cys243 in the catalytic core domain of PGP mediate the reversible inhibition of PGP activity and the associated, redox-dependent conformational changes. Cys35 oxidation weakens van-der-Waals interactions with Thr67, a conserved catalytic residue required for substrate coordination. Cys104 and Cys243 form a redox-dependent disulfide bridge between the PGP catalytic core and cap domains. Cys297 in the PGP cap domain is essential for redox-dependent PGP oligomerization, and PGP oxidation/oligomerization occurs in response to stimulation of cells with EGF) [Seifried 2016]; malfunction (in the microglial cell line BV-2, DEP-1 depletion by shRNA-mediated knockdown results in enhanced phosphorylation of the Fyn activating tyrosine (Tyr420) and elevated specific Fyn-kinase activity in immunoprecipitates. Fyn mRNA and protein levels are reduced in DEP-1-deficient microglia cells. Knockdown of DEP-1 causes a small but significant decrease of phagocytosis of unstimulated microglial BV-2 cells. And the stimulatory effect on phagocytosis is significantly reduced in cells depleted for DEP-1, reduced phagocytic activity of microglial cells in DEP-1-/- mice brains) [Schneble 2017]
Function in Mus musculus: physiological function (density-enhanced phosphatase-1 (DEP-1), also designated PTPRJ, receptor-type PTP eta or CD148, is a transmembrane PTP endowed with one intracellular catalytic domain, and an extracellular domain harboring eight fibronectin-like repeats. The protein-tyrosine phosphatase DEP-1 promotes migration and phagocytic activity of microglial cells in part through negative regulation of fyn tyrosine kinase. DEP-1 protein levels increase in several cell types at high-cell density, suggesting a role of the molecule in density-dependent growth control. A negative regulatory role of Fyn for microglial functions is inhibited by DEP-1. Determination of a role of DEP-1 in a potential DEP-1-Fyn axis in the regulation of microglial functions. Enzyme DEP-1 stimulates microglial phagocytosis and microglial cell migration, overview) [Schneble 2017]; malfunction (the C1858T polymorphism within the protein tyrosine phosphatase PTPN22 (encoding PTPN22R619W) is a major risk factor for the development of multiple autoimmune diseases, including rheumatoid arthritis (RA), type I diabetes, lupus and juvenile idiopathic arthritis (JIA). The autoimmune associated PTPN22R619W variant displays reduced binding to the tyrosine kinase Csk, due to a missense mutation in the P1 domain. Ptpn22 variants do not alter BMDC receptor mediated phagocytosis) [Clarke 2017]; physiological function (Ptpn22 in the mouse negatively regulates Src and Syk family kinase (SFK) activity downstream of the T-cell antigen receptor (TCR). In addition to TCR signalling, PTPN22 regulates many pathways in different cell types including the B-cell receptor, the alphaLbeta2 integrin LFA-1 and Toll-Like Receptor (TLR) signalling pathways. Ptpn22 also functions to alter SFK independent signalling events by modulating TRAF ubiquitination. Macropinocytosis does not require Ptpn22. Splenic dendritic cell uptake of ovalbumin occurs independently of Ptpn22. Ptpn22 is dispensable for antigen processing and presentation and is redundant for dendritic cell activation of antigen specific T-cells. Ptpn22 variants do not modulate BMDC dependent OT-II T-cell activation) [Clarke 2017]; physiological function (replacement of murine Pgp with its phosphatase-inactive PgpD34N mutant is embryonically lethal due to intrauterine growth arrest and developmental delay in midgestation. PGP inactivation attenuates triosephosphate isomerase activity, increases triglyceride levels at the expense of the cellular phosphatidylcholine content, and inhibits cell proliferation. These effects are prevented under hypoxic conditions or by blocking phosphoglycolate release from damaged DNA) [Segerer 2016]
Expression in Mus musculus: down-regulated (PTP1B expression decreases progressively with adipocyte maturation) [Song 2013]
Localisation in Mus musculus: cytosol [Lau 1989, Ohsugi 1997, Noordman 2006, Granot-Attas 2008, Iype 2010]; plasma membrane [Lau 1989]; nucleus [Dosil 1996]; membrane [Noordman 2006]; cytosol (isoforms PTPPBSgamma-37 and PTPPBSgamma-42) [Hendriks 2009]; endocytic vesicle (PTPBR7 and PTP-SL localize on endocytic vesicles) [Hendriks 2009]; endosome (receptor-type isoforms PTPBR7 and PTP-SL) [Hendriks 2009]; Golgi apparatus (receptor-type isoforms PTPBR7 and PTP-SL) [Hendriks 2009]; membrane (receptor-type isoform PTPBR7 is a transmembrane protein) [Hendriks 2009]; cytoplasm [McAlees 2009, Zhou 2010]; nucleus (45 kDa isozyme) [Mattila 2010]
Source tissue in Mus musculus: Ehrlich ascites carcinoma cell [H๖rlein 1982]; kidney (tissue-dependent expression of isoforms) [Aoyama 1999]; testis (tissue-dependent expression of isoforms) [Aoyama 1999]; spermatocyte (GenBank D64141, exclusively expressed in) [Ohsugi 1997]; liver (fetal) [Dosil 1996]; erythroleukemia cell line [Chida 1995]; NIH-3T3 cell [Chiarugi 2000]; thymocyte (of enzyme-deficient animal, cells develop normally, but show increased tyrosine phosphorylation of specific proteins, increased Fyn activity due to enhanced phosphorylation of Y528 and Y417, and hyperphosphorylation of Cbp/PAG) [Maksumova 2005]; MEF cell [Tiganis 2007, Mattila 2010, Sun 2012]; muscle [Tiganis 2007, Xue 2009]; beta-TC6 cell [Besco 2006]; brain [Besco 2006, Hendriks 2009, Xu 2012, Schneble 2017]; MIN6-m9 cell [Besco 2006]; fibroblast [Kraut-Cohen 2008, Mattila 2010]; Schwann cell [Tiran 2006]; sciatic nerve [Tiran 2006]; cerebellar Purkinje cell (during cerebellar maturation, PTPBR7 expression in developing Purkinje cells ceases and is replaced by PTP-SL expression in the mature Purkinje cells) [Hendriks 2009]; neuronal cell [Hendriks 2009]; endothelial cell [Nakamura 2008, Mattila 2010]; hindlimb (PTP1B protein is robustly increased in the ischemic hindlimb) [Nakamura 2008]; hematopoietic cell [Granot-Attas 2008]; osteoclast [Granot-Attas 2008]; osteoclast (cyt-PTPepsilon is expressed strongly in osteoclasts and is virtually absent from osteoblasts, RPTPepsilon is not expressed in either cell type, function of cyt-PTPepsilon is critical for proper organization of podosomes in osteoclasts) [Granot-Attas 2008]; RAW-264.7 cell [Granot-Attas 2008]; BMMC cell [Samayawardhena 2008]; bone marrow-derived mast cell [Samayawardhena 2008]; skin [Samayawardhena 2008]; B-lymphocyte [McAlees 2009]; CH12.LX cell [McAlees 2009]; spleen [Young 2008, Bauler 2008]; testis [Young 2008]; thymus [Young 2008, Bauler 2008]; adipose tissue [Bauler 2008]; adrenal gland (low transcriptional level in adrenal gland) [Bauler 2008]; colon (low transcriptional level in colon) [Bauler 2008]; embryo (highest transcriptional level in embryo at day 10, lowest transcriptional level in embryo at day 15) [Bauler 2008]; epididymis (high transcriptional level in epididymis) [Bauler 2008]; esophagus [Bauler 2008]; eye [Bauler 2008]; heart [Bauler 2008]; kidney [Bauler 2008]; liver [Bauler 2008]; lung [Bauler 2008]; lymph node [Bauler 2008]; mammary gland [Bauler 2008]; not detected in skin and muscle [Bauler 2008]
Source tissue in Mus musculus: small intestine [Bauler 2008]; spinal cord [Bauler 2008]; splenocyte [Bauler 2008]; stomach [Bauler 2008]; testis (high transcriptional level in testis) [Bauler 2008]; thymocyte [Bauler 2008]; thyroid gland [Bauler 2008]; trachea [Bauler 2008]; uterus [Bauler 2008]; T-lymphocyte [Mattila 2010, Fukuda 2010]; T-lymphocyte (PTPH1) [Patrignani 2010]; hematopoietic cell (primary) [Zhou 2010]; macrophage (bone-marrow-derived) [Zhou 2010]; brown adipose tissue [Xue 2009]; hypothalamus [Xue 2009]; neuron [Xue 2009]; 3T3-L1 cell [Song 2013]; striatum [Xu 2012]; GC-1 spg cell [Segerer 2018]; BV-2 cell [Schneble 2017]; cerebral cortex [Schneble 2017]; microglia (murine microglia are isolated from newborn mice, DEP-1 is expressed in microglial cells in a cell density-dependent manner) [Schneble 2017]; DEP-1 protein levels increase in several cell types at high-cell density. DEP-1 is a widely expressed in cells of the immune system [Schneble 2017]; bone marrow-derived dendritic cell [Clarke 2017]
Post-translational modification in Mus musculus: phosphoprotein (phosphorylation of Y131 and Y132 during platelet-derived growth factor signaling, physiological role) [Chiarugi 2000]; phosphoprotein (SHP-1 has a C-terminal tail containing at least two tyrosine phosphorylation sites) [Zhou 2010]; phosphoprotein [Sun 2012]
Variants in Mus musculus: Y131A (residue phosphorylated during platelet-derived growth factor signaling, physiological role) [Chiarugi 2000]; Y132A (residue phosphorylated during platelet-derived growth factor signaling, physiological role) [Chiarugi 2000]; in thymocytes of enzyme-deficient animal, cells develop normally, but show increased tyrosine phosphorylation of specific proteins, increased Fyn activity due to enhanced phosphorylation of Y528 and Y417, and hyperphosphorylation of Cbp/PAG [Maksumova 2005]; D1074A (inactive) [Besco 2006]; D245A (substrate-trapping mutant) [Kraut-Cohen 2008]; R283M (inactive) [Kraut-Cohen 2008]; Y683F (inactive) [Kraut-Cohen 2008]; D245A (catalytically inactive) [Tiran 2006]; D437A (catalytically inactive) [Tiran 2006]; R283M (catalytically inactive) [Tiran 2006]; R340M (catalytically inactive) [Tiran 2006]; C215S (the mutant is catalytically inactive) [Nakamura 2008]; construction of PTPH1 knockout mice, no immunological phenotype in primary T cells derived from PTPH1-KO mice, carrageenan induces a trend of slightly increased spontaneous pain sensitivity in PTPH1-KO mice compared to wild-type littermates, but no differences in cytokine release, induced pain perception and cellular infiltration, but LPS-induced TNFalpha, MCP-1, and IL10 release is significantly reduced in PTPH1-KO plasma compared to wild-type plasma, overview [Patrignani 2010]; C453S (a catalytically inactive, dominant negative mutant of SHP-1) [Zhou 2010]; generation of PTP1B-/- mice, neuron-specific PTP1B-/- mice, and muscle specific-PTP1B-/- mice. Neuronal PTP1B-deficient mutant mice show inhibition of hypothalamic AMP-activated protein kinase, AMPK, and isoform-specific activation of AMPK in peripheral tissues, e.g. muscle and adipose tissue, overview [Xue 2009]; C459S (phosphatase-dead mutant of Shp2) [Harris 2013]; C243S (very low stimulation by dithiothreitol) [Seifried 2016]; C297S (protein displays a complete lack of tetrameric species) [Seifried 2016]; C35S (very low stimulation by dithiothreitol) [Seifried 2016]; generation of specific shRNA cell lines for DEP-1 knockout [Schneble 2017]; R619W (naturally occuring polymorphisms, phenotype, overview. Ptpn22-/- mice and Ptpn22R619W mutant mice are backcrossed for more than 10 generations to the C57BL/6 strain, genotyping and phenotyping in bone marrow derived dendritic cell culture, overview) [Clarke 2017]; D34N (phosphatase-inactive mutant. Knockin replacement of murine Pgp with its D34N mutant is embryonically lethal) [Segerer 2016]
Subunits in Mus musculus: SHP-1 has two SH2 domains at its N terminus and a C-terminal tail containing at least two tyrosine phosphorylation sites [Zhou 2010]; x * 50000, SDS-PAGE [Song 2013]; SEC-multi angle light scattering analysis, the mass fractions show a tetramer/dimer distribution of 13.8/ 84.5% for untreated PGP, and of 6.6/92.5% for the tris(2-carboxyethyl)phosphine-treated enzyme [Seifried 2016]
Molecular weight in Mus musculus: 40000 Da (gel filtration) [H๖rlein 1982]; 269800 Da (phosphatase RIP, calculation from sequence of cDNA) [Chida 1995]; 61000 Da (recombinant GST-fusion protein, SDS-PAGE) [Besco 2006]; 50000 Da (SDS-PAGE) [Noordman 2006]; 37000 Da (PTPPBSgamma-37) [Hendriks 2009]; 42000 Da (PTPPBSgamma-42) [Hendriks 2009]; 60000 Da (PTP-SL) [Hendriks 2009]; 72000 Da (PTPBR7) [Hendriks 2009]; 88000 Da [Granot-Attas 2008]; 50000 Da (x * 50000, SDS-PAGE) [Song 2013]
pH optimum in Mus musculus: 6.5-7 [H๖rlein 1982]; 7.5 (assay at) [Schneble 2017]
pH range in Mus musculus: 5-8.5 (little activity below pH 5 and above pH 8.5) [H๖rlein 1982]
Crystal structure in Mus musculus: protein-ligand interaction analysis. The Cys26 thiol group can engage in a van-der-Waals interaction with Ser58. The reduction-induced conformational change in wild-type is likely triggered by loss of the Cys104/Cys243 disulfide bridge between the PGP core and cap domains [Seifried 2016]
Cloning in Mus musculus: GenBank D64141, exclusively expressed in spermatocytes [Ohsugi 1997]; expression of wild-type and mutant FLP1 in K562 cells [Dosil 1996]; expressed in Escherichia coli BL21 Codon Plus cells [Besco 2006]; expressed in Escherichia coli DH5alpha cells and HEK-293 cells as GST fusion protein [Kraut-Cohen 2008]; expressed in Rattus norvegicus PC-12 cells [Noordman 2006]; expressed in HEK293 cells [Tiran 2006]; expressed in HUVEC cells, overexpression of PTP1B stabilizes VE-cadherin-mediated cell-cell adhesions by reducing VE-cadherin tyrosine phosphorylation [Nakamura 2008]; expressed in PT67 murine stem cell virus [Samayawardhena 2008]; expressed in insect cells and HEK-293T cells [Young 2008]; expression in Jurkat cells [Young 2008]; expressed in Saccharomyces cerevisiae YPH499 cells [Harris 2013]; expressed in Escherichia coli BL21(DE3) cells [Xu 2012]; gene Ptprj, quantitative PCR expression analysis [Schneble 2017]; gene Ptpn22, real-time PCR expression analysis [Clarke 2017]
Purification in Mus musculus: partial [H๖rlein 1982]; glutathione-Sepharose column chromatography [Besco 2006]; glutathione-Sepharose or Talon metal affinity resin bead chromatography [Xu 2012]

References:
[H๖rlein 1982] H๖rlein, D.; Gallis, B.; Brautigan, D.L.; Bornstein, P. Partial purification and characterization of phosphotyrosyl-protein phosphatase from Ehrlich ascites tumor cells (1982), Biochemistry, 21, 5577-5584.
[Aoyama 1999] Aoyama, K.; Matsuda, T.; Aoki, N. Characterization of newly identified four isoforms for a putative cytosolic protein tyrosine phosphatase PTP36 (1999), Biochem. Biophys. Res. Commun., 266, 523-531.
[Foulkes 1983] Foulkes, J.G. Phosphotyrosyl-protein phosphatases (1983), Curr. Top. Microbiol. Immunol., 107, 163-180.
[Lau 1989] Lau, K.H.W.; Farley, J.R.; Baylink, D.J. Phosphotyrosyl protein phosphatases (1989), Biochem. J., 257, 23-36.
[Ohsugi 1997] Ohsugi, M.; Kuramochi, S.; Matsuda, S.; Yamamoto, T. Molecular cloning and characterization of a novel cytoplasmic protein-tyrosine phosphatase that is specifically expressed in spermatocytes (1997), J. Biol. Chem., 272, 33092-33099.
[Dosil 1996] Dosil, M.; Leibman, N.; Lemischka, I.R. Cloning and characterization of fetal liver phosphatase1, a nuclear protein tyrosine phosphatase isolated from hematopoietic stem cells (1996), Blood, 88, 4510-4525.
[Chida 1995] Chida, D.; Kume, T.; Mukouyama, Y.; Tabata, S.; Nomura, N.; Thomas, M.L.; Watanabe, T.; Oishi, M. Characterization of a protein tyrosine phosphatase (RIP) expressed in a very early stage of differentiation in both mouse erythroleukemia and embryonal carcinoma cells (1995), FEBS Lett., 358, 233-239.
[Chiarugi 2000] Chiarugi, P.; Cirri, P.; Taddei, L.; Giannoni, E.; Camici, G.; Manao, G.; Raugei, G.; Ramponi, G. The low Mr protein-tyrosine phosphatase is involved in Rho-mediated cytoskeleton rearrangement after integrin and platelet-derived growth factor stimulation (2000), J. Biol. Chem., 275, 4640-4646.
[Haj 2005] Haj, F.G.; Zabolotny, J.M.; Kim, Y.B.; Kahn, B.B.; Neel, B.G. Liver-specific protein-tyrosine phosphatase 1B (PTP1B) re-expression alters glucose homeostasis of PTP1B-/-mice (2005), J. Biol. Chem., 280, 15038-15046.
[Maksumova 2005] Maksumova, L.; Le, H.T.; Muratkhodjaev, F.; Davidson, D.; Veillette, A.; Pallen, C.J. Protein tyrosine phosphatase alpha regulates Fyn activity and Cbp/PAG phosphorylation in thymocyte lipid rafts (2005), J. Immunol., 175, 7947-7956.
[Tiganis 2007] Tiganis, T.; Bennett, A.M. Protein tyrosine phosphatase function: the substrate perspective (2007), Biochem. J., 402, 1-15.
[Besco 2006] Besco, J.A.; Hooft van Huijsduijnen, R.; Frostholm, A.; Rotter, A. Intracellular substrates of brain-enriched receptor protein tyrosine phosphatase rho (RPTPrho/PTPRT) (2006), Brain Res., 1116, 50-57.
[Kraut-Cohen 2008] Kraut-Cohen, J.; Muller, W.J.; Elson, A. Protein tyrosine phosphatase epsilon regulates Shc signaling in a kinase-specific manner: increasing coherence in tyrosine phosphatase signaling (2008), J. Biol. Chem., 283, 4612-4621.
[Noordman 2006] Noordman, Y.E.; Jansen, P.A.; Hendriks, W.J. Tyrosine-specific MAPK phosphatases and the control of ERK signaling in PC12 cells (2006), J. Mol. Signal., 1, 2006.
[Tiran 2006] Tiran, Z.; Peretz, A.; Sines, T.; Shinder, V.; Sap, J.; Attali, B.; Elson, A. Tyrosine phosphatases epsilon and alpha perform specific and overlapping functions in regulation of voltage-gated potassium channels in Schwann cells (2006), Mol. Biol. Cell, 17, 4330-4342.
[Hendriks 2009] Hendriks, W.J.; Dilaver, G.; Noordman, Y.E.; Kremer, B.; Fransen, J.A. PTPRR protein tyrosine phosphatase isoforms and locomotion of vesicles and mice (2009), Cerebellum, 8, 80-88.
[Nakamura 2008] Nakamura, Y.; Patrushev, N.; Inomata, H.; Mehta, D.; Urao, N.; Kim, H.W.; Razvi, M.; Kini, V.; Mahadev, K.; Goldstein, B.J.; McKinney, R.; Fukai, T.; Ushio-Fukai, M. Role of protein tyrosine phosphatase 1B in vascular endothelial growth factor signaling and cell-cell adhesions in endothelial cells (2008), Circ. Res., 102, 1182-1191.
[Granot-Attas 2008] Granot-Attas, S.; Elson, A. Protein tyrosine phosphatases in osteoclast differentiation, adhesion, and bone resorption (2008), Eur. J. Cell Biol., 87, 479-490.
[Samayawardhena 2008] Samayawardhena, L.A.; Pallen, C.J. Protein-tyrosine phosphatase alpha regulates stem cell factor-dependent c-Kit activation and migration of mast cells (2008), J. Biol. Chem., 283, 29175-29185.
[McAlees 2009] McAlees, J.W.; Sanders, V.M. Hematopoietic protein tyrosine phosphatase mediates beta2-adrenergic receptor-induced regulation of p38 mitogen-activated protein kinase in B lymphocytes (2009), Mol. Cell. Biol., 29, 675-686.
[Young 2008] Young, J.A.; Becker, A.M.; Medeiros, J.J.; Shapiro, V.S.; Wang, A.; Farrar, J.D.; Quill, T.A.; Hooft van Huijsduijnen, R.; van Oers, N.S. The protein tyrosine phosphatase PTPN4/PTP-MEG1, an enzyme capable of dephosphorylating the TCR ITAMs and regulating NF-kappaB, is dispensable for T cell development and/or T cell effector functions (2008), Mol. Immunol., 45, 3756-3766.
[Bauler 2008] Bauler, T.J.; Hendriks, W.J.; King, P.D. The FERM and PDZ domain-containing protein tyrosine phosphatases, PTPN4 and PTPN3, are both dispensable for T cell receptor signal transduction (2008), PLoS ONE, 3, e4014.
[Mattila 2010] Mattila, E.; Marttila, H.; Sahlberg, N.; Kohonen, P.; Taehtinen, S.; Halonen, P.; Peraelae, M.; Ivaska, J. Inhibition of receptor tyrosine kinase signalling by small molecule agonist of T-cell protein tyrosine phosphatase (2010), BMC Cancer, 10, 7.
[Fukuda 2010] Fukuda, S.; Ohta, T.; Sakata, S.; Morinaga, H.; Ito, M.; Nakagawa, Y.; Tanaka, M.; Matsushita, M. Pharmacological profiles of a novel protein tyrosine phosphatase 1B inhibitor, JTT-551 (2010), Diabetes Obes. Metab., 12, 299-306.
[Patrignani 2010] Patrignani, C.; Lafont, D.T.; Muzio, V.; Greco, B.; Hooft van Huijsduijnen, R.; Zaratin, P.F. Characterization of protein tyrosine phosphatase H1 knockout mice in animal models of local and systemic inflammation (2010), J. Inflamm., 7, 16.
[Zhou 2010] Zhou, D.; Collins, C.A.; Wu, P.; Brown, E.J. Protein tyrosine phosphatase SHP-1 positively regulates TLR-induced IL-12p40 production in macrophages through inhibition of phosphatidylinositol 3-kinase (2010), J. Leukoc. Biol., 87, 845-855.
[Xue 2009] Xue, B.; Pulinilkunnil, T.; Murano, I.; Bence, K.K.; He, H.; Minokoshi, Y.; Asakura, K.; Lee, A.; Haj, F.; Furukawa, N.; Catalano, K.J.; Delibegovic, M.; Balschi, J.A.; Cinti, S.; Neel, B.G.; Kahn, B.B. Neuronal protein tyrosine phosphatase 1B deficiency results in inhibition of hypothalamic AMPK and isoform-specific activation of AMPK in peripheral tissues (2009), Mol. Cell. Biol., 29, 4563-4573.
[Iype 2010] Iype, T.; Sankarshanan, M.; Mauldin, I.S.; Mullins, D.W.; Lorenz, U. The protein tyrosine phosphatase SHP-1 modulates the suppressive activity of regulatory T cells (2010), J. Immunol., 185, 6115-6127.
[Harris 2013] Harris, L.K.; Frumm, S.M.; Bishop, A.C. A general assay for monitoring the activities of protein tyrosine phosphatases in living eukaryotic cells (2013), Anal. Biochem., 435, 99-105.
[Song 2013] Song, D.D.; Chen, Y.; Li, Z.Y.; Guan, Y.F.; Zou, D.J.; Miao, C.Y. Protein tyrosine phosphatase 1B inhibits adipocyte differentiation and mediates TNFalpha action in obesity (2013), Biochim. Biophys. Acta, 1831, 1368-1376.
[Xu 2012] Xu, J.; Kurup, P.; Bartos, J.A.; Patriarchi, T.; Hell, J.W.; Lombroso, P.J. Striatal-enriched protein-tyrosine phosphatase (STEP) regulates Pyk2 kinase activity (2012), J. Biol. Chem., 287, 20942-20956.
[Sun 2012] Sun, G.; Cheng, S.Y.; Chen, M.; Lim, C.J.; Pallen, C.J. Protein tyrosine phosphatase alpha phosphotyrosyl-789 binds BCAR3 to position Cas for activation at integrin-mediated focal adhesions (2012), Mol. Cell. Biol., 32, 3776-3789.
[Hengge 2015] Hengge, A.C. Kinetic isotope effects in the characterization of catalysis by protein tyrosine phosphatases (2015), Biochim. Biophys. Acta, 1854, 1768-1775 .
[Segerer 2018] Segerer, G.; Engelmann, D.; Kaestner, A.; Troetzmueller, M.; Koefeler, H.; Stigloher, C.; Thiele, C.; Jeanclos, E.; Gohla, A. A phosphoglycolate phosphatase/AUM-dependent link between triacylglycerol turnover and epidermal growth factor signaling (2018), Biochim. Biophys. Acta, 1863, 584-594 .
[Seifried 2016] Seifried, A.; Bergeron, A.; Boivin, B.; Gohla, A. Reversible oxidation controls the activity and oligomeric state of the mammalian phosphoglycolate phosphatase AUM (2016), Free Radic. Biol. Med., 97, 75-84 .
[Schneble 2017] Schneble, N.; Mueller, J.; Kliche, S.; Bauer, R.; Wetzker, R.; Boehmer, F.D.; Wang, Z.Q.; Mueller, J.P. The protein-tyrosine phosphatase DEP-1 promotes migration and phagocytic activity of microglial cells in part through negative regulation of fyn tyrosine kinase (2017), Glia, 65, 416-428 .
[Clarke 2017] Clarke, F.; Jordan, C.K.; Gutierrez-Martinez, E.; Bibby, J.A.; Sanchez-Blanco, C.; Cornish, G.H.; Dai, X.; Rawlings, D.J.; Zamoyska, R.; Guermonprez, P.; Cope, A.P.; Purvis, H.A. Protein tyrosine phosphatase PTPN22 is dispensable for dendritic cell antigen processing and promotion of T-cell activation by dendritic cells (2017), PLoS ONE, 12, e0186625 .
[Segerer 2016] Segerer, G.; Hadamek, K.; Zundler, M.; Fekete, A.; Seifried, A.; Mueller, M.J.; Koentgen, F.; Gessler, M.; Jeanclos, E.; Gohla, A. An essential developmental function for murine phosphoglycolate phosphatase in safeguarding cell proliferation (2016), Sci. Rep., 6, 35160 .